ModelSEED biochemistry: compounds

1-heptacosanol (cpd28918): formula C27H56O, charge 0, mass 396.739; synonyms heptacosanol; n-heptacosanol
heptadecanoate, methyl ester (cpd28919): formula C18H36O2, charge 0, mass 284.481; synonyms heptadecanoic acid, methyl ester; margaric acid methyl ester; methyl heptadecanoate; methyl margarate
3-nonaprenyl-4-hydroxybenzoate (cpd28920): formula C52H78O3, charge 0, mass 751.186; reaction: H+ + 4-Hydroxybenzoate + Solanesyl diphosphate <=> PPi + 3-nonaprenyl-4-hydroxybenzoate (rxn28907)
2-hydroxy-eicosanoate (cpd28921): formula C20H39O3, charge -1, mass 328.534; SMILES CCCCCCCCCCCCCCCCCCC(O)C(=O)[O-]; InChIKey CPLYLXYEVLGWFJ-UHFFFAOYSA-M; synonyms 2-hydroxy-eicosanoic acid; 2-hydroxyarachic acid; 2-hydroxyeicosanoate; 2-hydroxyicosanoate; 2-hydroxyicosanoic acid; alpha-hydroxyarachic acid; alpha-hydroxyarachidate; alpha-hydroxyarachidic acid; ChEBI 76732; reaction: O2 + 2 H+ + Arachidic acid + 2 Fe(II)-[cytochrome b5] <=> H2O + 2-hydroxy-eicosanoate + 2 Fe(III)-[cytochrome b5] (rxn51072)
2-carbomethoxynaphthalene (cpd28922): formula C12H10O2, charge 0, mass 186.21; synonyms 2-naphthalenecarboxylate, methyl ester; 2-naphthalenecarboxylic acid, methyl ester; 2-naphthoic acid, methyl ester; methyl 2-naphthalenecarboxylate; methyl 2-naphthoate
homoglutamine (cpd28923): formula C6H12N2O3, charge 0, mass 160.172; synonyms lysine, 6-oxo-; norleucine, 6-amino-6-oxo-; norvaline, 5-(aminocarbonyl)-; norvaline, 5-carbamoyl-, DL-
chlorophyll a' (cpd28924): formula C55H72MgN4O5, charge 0, mass 893.503; reaction: Chlorophyll a <=> H+ + chlorophyll a' (rxn37856)
(11-hydroxy-10,13-dimethyl-17-oxo-1,2,3,4,5,6,7,8,9,11,12,14,15, 16-tetradecahydrocyclopenta[a]phenanthren-3-yl) formate (cpd28925): formula C20H30O4, charge 0, mass 334.455; synonyms 3-formoxy-androstan-11-ol-17-one; androstan(B)-3-formoxy-11-ol-17-one
(3RS)-3-hydroxyhexadecanoic acid (cpd28927): formula C16H32O3, charge 0, mass 272.427; synonyms 3-hydroxy-16:0 fatty acid; 3-hydroxyhexadecanoate; 3-hydroxyhexadecanoic acid; 3-hydroxypalmitic acid; beta-hydroxyhexadecanoic acid; beta-hydroxypalmitic acid
Ap5A (cpd28928): formula C20H29N10O22P5, charge 0, mass 916.372; synonyms P(1),P(5)-di(adenosine-5'-)pentaphosphate
2-hydroxypentanoic acid (cpd28929): formula C5H9O3, charge -1, mass 118.132; SMILES CCCC(O)C(=O)[O-]; InChIKey JRHWHSJDIILJAT-UHFFFAOYSA-M; synonyms 2-hydroxypentanoate; 2-hydroxyvalerate; 2-hydroxyvaleric acid; alpha-hydroxy-n-valeric acid; alpha-hydroxypentanoic acid; MetaCyc CPD-16713
2-monohexadecanoylglycerol (cpd28930): formula C19H38O4, charge 0, mass 330.507; synonyms 2-monopalmitin; 2-monopalmitoyl-sn-glycerol; 2-palmitoylglycerol; beta-monopalmitin; glycerol 2-hexadecanoate; glycerol, 2-palmitate; palmitic acid beta-monoglyceride; palmitin, 2-mono-
4-O-beta-D-glucopyranosyl-D-glucitol (cpd28931): formula C12H24O11, charge 0, mass 344.315; synonyms D-glucitol, 4-O-beta-D-glucopyranosyl-; cellobiitol; cellobiotol
2Z-octadecenoic acid (cpd28932): formula C18H34O2, charge 0, mass 282.465; synonyms cis-2-octadecenoate; cis-2-octadecenoic acid
cis-sinapic acid (cpd28933): formula C11H12O5, charge 0, mass 224.213; synonyms cis-sinapinate; cis-sinapinic acid
decaprenyl diphosphate (cpd28934): formula C50H84O7P2, charge 0, mass 859.157
(3R-cis) (-)-dihydro-3,4-dihydroxy-2(3H)-furanone (cpd28935): formula C4H6O4, charge 0, mass 118.089; synonyms 2(3H)-furanone, dihydro-3,4-dihydroxy-; D-erythronic acid gamma-lactone; D-erythrono-1,4-lactone; D-erythrono-gamma-lactone; D-erythronolactone; erythronic acid lactone
cholest-5-ene-3-ol, 24-methyl (cpd28937): 
1,2-anhydro-myo-inositol (cpd28938): formula C6H10O5, charge 0, mass 162.142; synonyms conduritol B epoxide; inositol, 1,2-anhydro-, myo-
D-fructose, O-beta-D-fructofuranosyl-(2->1)-O-beta-D-fructofuranosyl-(2->1)- (cpd28939): formula C18H32O16, charge 0, mass 504.441; SMILES OC[C@H]1O[C@@](CO)(OC[C@@]2(OC[C@@]3(O)O[C@H](CO)[C@@H](O)[C@@H]3O)O[C@H](CO)[C@@H](O)[C@@H]2O)[C@@H](O)[C@@H]1O; InChIKey MKTLQAHFLNFLEU-XNOIKFDKSA-N; synonyms beta-D-fFru-(2->1)-beta-D-Fru-(2->1)-D-Fru; beta-D-fructofuranosyl-(2->1)-beta-D-fructofuranosyl-(2->1)-D-fructose; inulotriose; MetaCyc CPD-24815
D-myo-Inositol, 1-O-alpha-D-galactopyranosyl- (cpd28940): formula C12H22O11, charge 0, mass 342.299; SMILES OC[C@H]1O[C@H](O[C@@H]2[C@H](O)[C@H](O)[C@@H](O)[C@H](O)[C@H]2O)[C@H](O)[C@@H](O)[C@H]1O; InChIKey VCWMRQDBPZKXKG-BJBMSVMHSA-N; synonyms O-alpha-D-galactopyranosyl-(1->1)-myo-inositol; inositol, 1-O-alpha-D-galactopyranosyl-, myo-; isogalactinol; myo-inositol-1-alpha-D-galactopyranoside; MetaCyc CPDQT-235
D-fructose, 6-O-beta-D-fructofuranosyl- (cpd28941): formula C12H22O11, charge 0, mass 342.299; synonyms O-beta-D-fructofuranosyl-(2->6)beta-D-fructofuranoside; levanbiose
1,6-anhydroglucose (cpd28942): formula C6H10O5, charge 0, mass 162.142; synonyms D-glucose, 1,6-anhydro-; beta-D-glucopyranose, 1,6-anhydro-; levoglucosan
O-methyl phosphate (cpd28943): formula CH5O4P, charge 0, mass 112.022; synonyms methanolphosphate; methyl dihydrogen phosphate; methyl phosphate; monomethyl dihydrogen phosphate; monomethyl phosphate; monomethylphosphate; phosphoric acid, monomethyl ester
2-O-beta-D-glucopyranosyl-beta-D-glucopyranose (cpd28944): formula C12H22O11, charge 0, mass 342.299; synonyms D-glucose, 2-O-beta-D-glucopyranosyl-; sophorose
1-aci-nitro-2-indolylethane (cpd28945): formula C10H10N2O2, charge 0, mass 190.201
2-methylsulfinylethyl glucosinolate (cpd28946): formula C10H19NO10S3, charge 0, mass 409.441; synonyms beta-D-glucopyranose, 1-thio-, 1-[3-(methylsulfinyl)-N-(sulfooxy)propanimidate]
1-methoxyindole-3-carbaldehyde (cpd28947): formula C10H9NO2, charge 0, mass 175.187
4-methoxyindole-3-carbaldehyde (cpd28948): formula C10H9NO2, charge 0, mass 175.187; SMILES COc1cccc2[nH]cc(C=O)c12; InChIKey GDVCEQRAPMIJBG-UHFFFAOYSA-N; MetaCyc CPDQT-264
indole 3-carboxylic acid methyl ester (cpd28949): formula C10H9NO2, charge 0, mass 175.187
1-methoxy-3-indoleacetonitrile (cpd28950): formula C11H10N2O, charge 0, mass 186.213; synonyms 1-methoxyindoleacetonitrile; 1H-indole-3-acetonitrile, 1-methoxy-; caulilexin C; indole-3-acetonitrile, 1-methoxy-
1H-indole-3-acetonitrile, 4-methoxy- (cpd28951): formula C11H10N2O, charge 0, mass 186.213; synonyms 4-methoxyindole-3-acetonitrile; arvelexin; indole-3-acetonitrile, 4-methoxy-
3-pyridinecarboxylic acid, mononucleotide (cpd28952): formula C11H14NO9P, charge 0, mass 335.207; synonyms beta-nicotinic acid mononucleotide; deamido nicotinamide ribonucleotide; pyridinium, 3-carboxy-1-(5-O-phosphono-beta-D-ribofuranosyl)-, inner salt
2-O-L-ramnopyranosyl-4-deoxy-alpha-L-threo-hex-4-enopyranosiduronoic acid (cpd28953): synonyms lepidimoate; lepidimoic acid
6-(2-methoxybenzylamino)purine (cpd28954): formula C13H13N5O, charge 0, mass 255.279; synonyms 9H-purin-6-amine, N-[(2-methoxyphenyl)methyl]-
N-(E-4-coumaroyl)-aspartate (cpd28955): formula C13H13NO6, charge 0, mass 279.249
(2S,5S,10R)-6,10-dimethyl-2-(prop-1-en-2-yl)spiro[4.5]dec-6-ene (cpd28956): formula C15H26, charge 0, mass 206.37; synonyms vetispiradiene
(Z)-10-pentadecenoic acid (cpd28957): formula C15H28O2, charge 0, mass 240.385; synonyms cis-10-pentadecenoate; cis-10-pentadecenoic acid
(indole-3-acetyl)-glucan (cpd28958): formula C16H19NO7, charge 0, mass 337.329; synonyms 4-O-(indole-3-acetyl)-D-glucopyranose; 6-Q-(indole-3-acetyl)-D-glucopyranose; D-glucose, 4-(1H-indole-3-acetate)
1,14-tetradecanedicarboxylic acid (cpd28959): formula C16H30O4, charge 0, mass 286.411; synonyms 1,16-hexadecanedioic acid; alpha,omega-tetradecanedicarboxylic acid; hexadecane-1,16-dioate; n-tetradecane-omega,omega'-dicarboxylic acid; thapsic acid
1,16-dihydroxyhexadecane (cpd28960): formula C16H34O2, charge 0, mass 258.443; synonyms 1,16-hexadecanediol
1,7,16-hexadecanetriol (cpd28961): formula C16H34O3, charge 0, mass 274.443
2-benzoyloxy-3-butenyl glucosinolate (cpd28962): formula C18H23NO11S2, charge 0, mass 493.5; synonyms beta-D-glucopyranose, 1-thio-, 1-[(3S)-3-(benzoyloxy)-N-(sulfooxy)-4-pentenimidate]
4-benzoyloxybutyl glucosinolate (cpd28963): formula C18H25NO11S2, charge 0, mass 495.516; synonyms beta-D-glucopyranose, 1-thio-, 1-[5-(benzoyloxy)-N-(sulfooxy)pentanimidate]
(Z,Z)-6,9-octadecadienedioic acid (cpd28964): formula C18H30O4, charge 0, mass 310.433; synonyms 6,9-octadecadienedioate; 6,9-octadecadienedioic acid
18-hydroxylinoleic acid (cpd28965): formula C18H32O3, charge 0, mass 296.449; synonyms 18-hydroxyoctadeca-9Z,12Z-dienoate; 18-hydroxyoctadeca-9Z,12Z-dienoic acid; 9,12-octadecadienoic acid, 18-hydroxy-, (9Z,12Z)-
(6Z,9Z)-octadeca-6,9-diene-1,18-diol (cpd28966): formula C18H34O2, charge 0, mass 282.465; synonyms octadecadiene-1,18-diol
(12Z)-octadecene-1,9,18-triol (cpd28967): formula C18H36O3, charge 0, mass 300.481; synonyms octadecene-1,9,18-triol
9-octadecene-1,18-diol (cpd28968): formula C18H36O2, charge 0, mass 284.481
1,18-octadecanediol (cpd28969): formula C18H38O2, charge 0, mass 286.497
GA71 (cpd28970): formula C19H24O6, charge 0, mass 348.395; synonyms gibbane-1,10-dicarboxylic acid, 2,4a,6-trihydroxy-1-methyl-8-methylene-, 1,4a-lactone, (1alpha,2beta,4aalpha,4bbeta,6beta,10beta)-; gibberellin A71
GA27 (cpd28971): formula C19H24O6, charge 0, mass 348.395; synonyms gibberellin A27
O-beta-D-glucopyranosylzeatin riboside (cpd28973): formula C21H31N5O10, charge 0, mass 513.503; synonyms adenosine, N-[(2E)-4-(beta-D-glucopyranosyloxy)-3-methyl-2-buten-1-yl]-; glucosyl ribosylzeatin; trans-zeatin riboside O-glucoside; zeatin riboside-O-glucoside
4H-1-benzopyran-4-one, 7-[(6-deoxy-alpha-L-mannopyranosyl)oxy]-3-(beta-D-galactopyranosyloxy)-5-hydroxy-2-(4-hydroxyphenyl)- (cpd28974): formula C27H30O15, charge 0, mass 594.525; synonyms flavone, 3,4',5,7-tetrahydroxy-, 3-galactoside 7-rhamnoside; kaempferol 3-galactoside-7-rhamnoside
24-demethylbrassinolide (cpd28975): formula C27H46O6, charge 0, mass 466.657; SMILES CC(C)C[C@@H](O)[C@H](O)[C@@H](C)[C@H]1CC[C@H]2[C@@H]3COC(=O)[C@H]4C[C@H](O)[C@H](O)C[C@]4(C)[C@H]3CC[C@]12C; InChIKey CJNLSQRTIXIHGW-BNYRCUELSA-N; synonyms 28-norBL; 28-norbrassinolide; B-homo-7-oxacholestan-6-one, 2,3,22,23-tetrahydroxy-, (2alpha,3alpha,5alpha,22R,23R)-; MetaCyc CPD-25289
24-epiteasterone (cpd28976): formula C28H48O4, charge 0, mass 448.685; synonyms ergostan-6-one, 3,22,23-trihydroxy-, (3beta,5alpha,22R,23R)-
24-epityphasterol (cpd28977): formula C28H48O4, charge 0, mass 448.685; synonyms ergostan-6-one, 3,22,23-trihydroxy-, (3alpha,5alpha,22R,23R)-
(5alpha,24R)-ergostan-3-one (cpd28978): formula C29H50O, charge 0, mass 414.713; synonyms ergostan-3-one, 14-methyl-, (5alpha,24R)-
24-dihydrocycloartenol (cpd28979): formula C30H52O, charge 0, mass 428.74
1-benzopyrylium, 2-(3,4-dihydroxyphenyl)-5-(beta-D-glucopyranosyloxy)-7-hydroxy-3-[(2-O-beta-D-xylopyranosyl-beta-D-glucopyranosyl)oxy]-, chloride (cpd28980): formula C32H39O20, charge 0, mass 743.648; synonyms cyanidin 3-(2-O-xylosylglucoside)-5-O-glucoside; cyanidin 3-sambubioside-5-glucoside
15,15'-cis-phytoene (cpd28981): formula C40H64, charge 0, mass 544.946; synonyms lycopene, 7,7',8,8',11,11',12,12'-octahydro-, 15-cis-
3,4-epithiobutyl nitrile (cpd28982): formula C4H5NS, charge 0, mass 99.15
3-hydroxybutyl nitrile (cpd28983): formula C4H7NO, charge 0, mass 85.105
butanal, 2,3,4-trihydroxy-, (2R,3R)-rel- (cpd28984): formula C4H8O4, charge 0, mass 120.105; synonyms dl-erythrose; erythrose; meso-erythrose
4-[(4-pyridinyl)oxy]-1-butanol (cpd28985): formula C5H5NO, charge 0, mass 95.101; synonyms 4-hydroxypyridine; 4-pyridinol; gamma-hydroxypyridine
5-methylsufinylpentyl nitrile (cpd28986): formula C6H11NOS, charge 0, mass 145.219
6-deoxy-alpha-L-mannopyranose (cpd28987): formula C6H12O5, charge 0, mass 164.158; synonyms alpha-6-deoxy-L-mannose; alpha-L-mannomethylose; alpha-L-rha; alpha-L-rhamnopyranose; alpha-L-rhamnose
alpha-Ketopantoate (cpd28988): formula C7H12O3, charge 0, mass 144.17